Organism: Homo sapiens
Source: TRRUST v2
Content: regulatory links found by sentence-based text mining and checked by hand

Activated targets (9):
- EGFR (epidermal growth factor receptor): PMID 11948399
- BCAS3 (BCAS3 microtubule associated cell migration factor): PMID 16617102
- SNAI2 (snail family transcriptional repressor 2): PMID 18719363
- SUMO2 (small ubiquitin like modifier 2): PMID 21965678
- CDKN2A (cyclin dependent kinase inhibitor 2A): PMID 21555589
- NOS2 (nitric oxide synthase 2): PMID 20022949
- SNAI1 (snail family transcriptional repressor 1): PMID 18719363
- BMAL1 (basic helix-loop-helix ARNT like 1): PMID 24089055
- BCL2L1 (BCL2 like 1): PMID 11948399

Repressed targets (7):
- CDH1 (cadherin 1): PMID 18719363, 24424621
- EPHA2 (EPH receptor A2): PMID 22184117
- ESR1 (estrogen receptor 1): PMID 24413532, 11146623
- MTA3 (metastasis associated 1 family member 3): PMID 18719363
- PTEN (phosphatase and tensin homolog): PMID 22700976
- RNF144A (ring finger protein 144A): PMID 22184113
- SMAD7 (SMAD family member 7): PMID 22841502

Targets, direction not stated (8):
- ITGB3BP (integrin subunit beta 3 binding protein): PMID 15254226
- MMP9 (matrix metallopeptidase 9): PMID 12431981
- ALOX15 (arachidonate 15-lipoxygenase): PMID 19198625
- TFF1 (trefoil factor 1): PMID 12431981
- HDAC1 (histone deacetylase 1): PMID 23791785
- MYC (MYC proto-oncogene, bHLH transcription factor): PMID 12431981
- MNAT1 (MNAT1 component of CDK activating kinase): PMID 12527756
- BRCA1 (BRCA1 DNA repair associated): PMID 17922032

Transcription factor: MTA1 (metastasis associated 1)
